Regulator: BTG2
Type: protein
Organism: Homo sapiens
Identifier: P78543
Protein name: Protein BTG2

Targets:
- BTG2 up-regulates the activity of HOXB9 by binding. PMID 10617598
- BTG2 up-regulates the activity of NFE2L2 by binding. PMID 22493435
- BTG2 increases the expression of CAT by transcriptional regulation (indirect). PMID 22493435
- BTG2 increases the expression of SOD1 by transcriptional regulation (indirect). PMID 22493435
- BTG2 increases the expression of SOD2 by transcriptional regulation (indirect). PMID 22493435
- BTG2 represses the expression of KLK3 by transcriptional regulation (indirect). PMID 21172304